PPARD
Organism: Homo sapiens
Identifier: Q03181
Protein name: Peroxisome proliferator-activated receptor delta

Regulation collected from pathway and interaction resources:
1. RXRA (Retinoic acid receptor RXR-alpha) activates PPARD [BioGRID, HINT, HPRD, Lit-BM-17, SIGNOR, SignaLink3, Wang; PMID 19756148, 15888456, 34081964, 15604093, 22205725, 11237216, 23331499, 9933587]
2. RXRB (Retinoic acid receptor RXR-beta) activates PPARD [HPRD, Lit-BM-17, SIGNOR, SignaLink3, Wang; PMID 15604093, 22205725, 11237216, 23331499]
3. NR1H2 (Oxysterols receptor LXR-beta) activates PPARD [SignaLink3; PMID 15722453, 23331499]
4. NR1H3 (Oxysterols receptor LXR-alpha) activates PPARD [SignaLink3; PMID 15722453, 23331499]
5. EGFR (Epidermal growth factor receptor) acts on PPARD [PhosphoSite; PMID 32439863]
6. SRC (Proto-oncogene tyrosine-protein kinase Src) acts on PPARD [HPRD, PhosphoPoint; PMID 15001550]
7. Signalling regulators without a cited paper, each inhibits PPARD: CREBBP, CTBP1, HNF1A, TLE1, TLE5 [Wang]
8. Signalling regulators without a cited paper, each activates PPARD: CTNNB1, JUP, LEF1, SMAD4, TCF7, TCF7L1, TCF7L2 [Wang]; LIPA, PLA2G15 [KEGG]
9. Signalling regulators without a cited paper, each acts on PPARD: SULT1A1, SULT1E1, SULT2A1 [CellChatDB, CellPhoneDB]
10. FOSB+JUN complex induces transcription of PPARD [DoRothEA-A, ExTRI, HTRI, NTNU.Curated, TRRUST; PMID 15470497, 18625220, 21496113, 23832539]
11. FOSB+JUNB complex induces transcription of PPARD [DoRothEA-A, ExTRI, HTRI, NTNU.Curated, TRRUST; PMID 15470497, 18625220, 21496113, 23832539]
12. FOSB+JUND complex induces transcription of PPARD [DoRothEA-A, ExTRI, HTRI, NTNU.Curated, TRRUST; PMID 15470497, 18625220, 21496113, 23832539]
13. FOSL1+JUN complex induces transcription of PPARD [DoRothEA-A, ExTRI, HTRI, NTNU.Curated, TRRUST; PMID 15470497, 18625220, 21496113, 23832539]
14. FOSL1+JUNB complex induces transcription of PPARD [DoRothEA-A, ExTRI, HTRI, NTNU.Curated, TRRUST; PMID 15470497, 18625220, 21496113, 23832539]
15. FOSL1+JUND complex induces transcription of PPARD [DoRothEA-A, ExTRI, HTRI, NTNU.Curated, TRRUST; PMID 15470497, 18625220, 21496113, 23832539]
16. FOSL2+JUN complex induces transcription of PPARD [DoRothEA-A, ExTRI, HTRI, NTNU.Curated, TRRUST; PMID 15470497, 18625220, 21496113, 23832539]
17. FOSL2+JUNB complex induces transcription of PPARD [DoRothEA-A, ExTRI, HTRI, NTNU.Curated, TRRUST; PMID 15470497, 18625220, 21496113, 23832539]
18. FOSL2+JUND complex induces transcription of PPARD [DoRothEA-A, ExTRI, HTRI, NTNU.Curated, TRRUST; PMID 15470497, 18625220, 21496113, 23832539]
19. FOS+JUN complex induces transcription of PPARD [DoRothEA-A, ExTRI, HTRI, NTNU.Curated, TRRUST; PMID 15470497, 18625220, 21496113, 23832539]
20. FOS+JUNB complex induces transcription of PPARD [DoRothEA-A, ExTRI, HTRI, NTNU.Curated, TRRUST; PMID 15470497, 18625220, 21496113, 23832539]
21. FOS+JUND complex induces transcription of PPARD [DoRothEA-A, ExTRI, HTRI, NTNU.Curated, TRRUST; PMID 15470497, 18625220, 21496113, 23832539]
22. JUN complex induces transcription of PPARD [DoRothEA-A, ExTRI, HTRI, NTNU.Curated, TRRUST; PMID 15470497, 18625220, 21496113, 23832539]
23. JUNB complex induces transcription of PPARD [DoRothEA-A, ExTRI, HTRI, NTNU.Curated, TRRUST; PMID 15470497, 18625220, 21496113, 23832539]
24. JUNB+JUND complex induces transcription of PPARD [DoRothEA-A, ExTRI, HTRI, NTNU.Curated, TRRUST; PMID 15470497, 18625220, 21496113, 23832539]
25. JUND complex induces transcription of PPARD [DoRothEA-A, ExTRI, HTRI, NTNU.Curated, TRRUST; PMID 15470497, 18625220, 21496113, 23832539]
26. JUN+JUNB complex induces transcription of PPARD [DoRothEA-A, ExTRI, HTRI, NTNU.Curated, TRRUST; PMID 15470497, 18625220, 21496113, 23832539]
27. JUN+JUND complex induces transcription of PPARD [DoRothEA-A, ExTRI, HTRI, NTNU.Curated, TRRUST; PMID 15470497, 18625220, 21496113, 23832539]
28. CTNNB1 (Catenin beta-1) induces transcription of PPARD [TFactS, TRRUST; PMID 11943708, 17724465]
29. JUN (Transcription factor Jun) induces transcription of PPARD [DoRothEA-A, ExTRI, HTRI, HTRIdb, KEGG, NTNU.Curated, TRRUST, DoRothEA confidence A; PMID 15470497, 18625220]
30. AR (Androgen receptor) regulates transcription of PPARD [HTRIdb; PMID 20610535]
31. CTCF (Transcriptional repressor CTCF) induces transcription of PPARD [DoRothEA-A, ENCODE-proximal, ORegAnno, PAZAR, DoRothEA confidence A; PMID 22951020]
32. FOXP3 (Forkhead box protein P3) regulates transcription of PPARD [HTRIdb; PMID 20554955]
33. NCOA2 (Nuclear receptor coactivator 2) induces transcription of PPARD [GOA; PMID 15001550]
34. NCOR2 (Nuclear receptor corepressor 2) represses transcription of PPARD [ExTRI, NTNU.Curated; PMID 15001550]
35. NR6A1 (Nuclear receptor subfamily 6 group A member 1) represses transcription of PPARD [ExTRI, NTNU.Curated; PMID 18330480]
36. NRIP1 (Nuclear receptor-interacting protein 1) represses transcription of PPARD [GOA; PMID 15001550]
37. PIN1 (Peptidyl-prolyl cis-trans isomerase NIMA-interacting 1) induces transcription of PPARD [GOA; PMID 11533658]
38. RELA (Transcription factor p65) represses transcription of PPARD [ARACNe-GTEx, RegNetwork, TRED, TRRUST, DoRothEA confidence A; PMID 14708613]
39. SMAD3 (SMAD family member 3) represses transcription of PPARD [ExTRI, GEREDB, NTNU.Curated; PMID 15470497]
40. TFAP2A (Transcription factor AP-2-alpha) represses transcription of PPARD [ExTRI, NTNU.Curated; PMID 19654299]
41. YY1 (Transcriptional repressor protein YY1) represses transcription of PPARD [ExTRI, NTNU.Curated; PMID 17973082]
42. Transcription factors without a cited paper, each regulates transcription of PPARD: ESR1, FOS [KEGG, PAZAR, DoRothEA confidence A]; SP1 [HOCOMOCO, KEGG, DoRothEA confidence C]
43. Small molecules without a cited paper, each acts on PPARD: 10113978, 148124, 3062316, 31703, 42890, 457193, 5426, 60953 [CancerDrugsDB]
44. Phosphorylation at Tyr108 by EGFR [PhosphoSite]
45. Binding partners, no direction known: CCND1 [Cui2007, Wang]; DUT [HPRD, SPIKE; PMID 8910358, 16189514]; EP300 [HINT, HPRD, Lit-BM-17; PMID 16930961, 18797151, 10567538]; GADD45G [HPRD, SPIKE; PMID 10872826, 16189514]; HDAC1 [HPRD, SPIKE; PMID 11867749, 16189514]; HDAC2 [HPRD, Lit-BM-17; PMID 11867749, 25241761]; HDAC7 [HPRD, SPIKE; PMID 12970571, 16189514]; JUP [KEGG]; LEF1 [KEGG]; MYC [Cui2007, Wang]; NCOA1 [HINT, Lit-BM-17; PMID 15001550, 15888456, 16930961, 15604093, 21775429]; NCOR1 [HINT, HPRD, Lit-BM-17; PMID 11867749, 11903058, 15001550, 21775429]; NCOR2 [HINT, HPRD, Lit-BM-17; PMID 11867749, 15001550]; PPARD [HINT, HPRD; PMID 10198642, 10809235, 16387648, 16405912, 16931011, 17560785, 18722772, 19116277, 19622862, 21400663, 21414782, 21775429, 28320959, 29103972, 30258544, 35060744, 35563117, 37243609, 37627519]; RXRG [HPRD, Lit-BM-17, Wang; PMID 15604093, 22205725]; SMAD9 [HPRD, SPIKE; PMID 15231748, 16189514]

Intercellular roles and location: intracellular, receptor
SignaLink pathways: Nuclear hormone receptor